NANOG (Nanog homeobox)
Signalling relations curated in SPIKE. Organism: Homo sapiens.

- Upstream: SMAD3 activates (+) NANOG by transcription regulation [Shin 2011, PMID 21402155]
- Upstream: SMAD2 activates (+) NANOG by transcription regulation [Shin 2011, PMID 21402155]
- Upstream: PBX1 activates (+) NANOG by transcription regulation [Chan 2009, PMID 19522013]
- Upstream: GLI2 activates (+) NANOG by transcription regulation [Po 2010, PMID 20581804]
- Upstream: GLI1 activates (+) NANOG by transcription regulation [Po 2010, PMID 20581804]
- Upstream: FOXD3 activates (+) NANOG by transcription regulation [Pan 2007, PMID 17211451]
- Upstream: POU5F1 activates (+) NANOG by transcription regulation [Pan 2007, PMID 17211451]
- Upstream: SOX2 activates (+) NANOG by transcription regulation [Pan 2007, PMID 17211451]
- Upstream: KLF4 activates (+) NANOG by transcription regulation [Chan 2009, PMID 19522013]
- Upstream: PIN1 activates (+) NANOG by physical interaction [Moretto-Zita 2010, PMID 20622153]